EC 2.3.1.142: glycoprotein O-fatty-acyltransferase

Reaction catalysed:
- palmitoyl-CoA + mucus glycoprotein = CoA + O-palmitoylglycoprotein
Class: Transferases (EC 2.-.-.-) > Acyltransferases (EC 2.3.-.-) > Transferring groups other than amino-acyl groups (EC 2.3.1.-)
